A pathway curated in 1 organisms.

Members:
- Isoflavone-7-O-methyltransferase 8 (EC 2.1.1.150), 1 protein: a 7-hydroxyisoflavone + S-adenosyl-L-methionine = a 7-methoxyisoflavone + S-adenosyl-L-homocysteine + H(+)
- Isoflavone-7-O-methyltransferase 6 (EC 2.1.1.150), 1 protein: a 7-hydroxyisoflavone + S-adenosyl-L-methionine = a 7-methoxyisoflavone + S-adenosyl-L-homocysteine + H(+)
- Isoflavone-7-O-methyltransferase 9 (EC 2.1.1.150), 1 protein: a 7-hydroxyisoflavone + S-adenosyl-L-methionine = a 7-methoxyisoflavone + S-adenosyl-L-homocysteine + H(+)

Pathway: medicarpin biosynthesis (phytoalexin biosynthesis).
